POLD2 (Homo sapiens): relations recorded in PhosphoSitePlus

POLD2 has its phosphorylation controlled by MAP3K7 [PMID 27482120].